Reaction: 1,2-Diacyl-sn-glycerol (1-hexadecanoyl,2-(9Z)-octadecenoyl, 16:0/18:1(9Z)) (MNXM145574) + phosphate (MNXM9) = 1-hexadecanoyl,2-(9Z)-octadecenoyl-sn-glycerol 3-phosphate (MNXM145699) + H2O (WATER)
Not balanced or not checked.
Compounds:
- 1,2-Diacyl-sn-glycerol (1-hexadecanoyl,2-(9Z)-octadecenoyl, 16:0/18:1(9Z)) (MNXM145574; biggM:12dgr1601819Z)
- phosphate (MNXM9; chebi:43474), HO4P, charge -2, SMILES [H]OP(=O)([O-])[O-]
- 1-hexadecanoyl,2-(9Z)-octadecenoyl-sn-glycerol 3-phosphate (MNXM145699; biggM:pa1601819Z)
- H2O (WATER; mnx:WATER), H2O, charge 0, SMILES [H]O[H]

The same reaction in each source database:
- BiGG: Phosphate + 1,2-Diacyl-sn-glycerol (1-hexadecanoyl,2-(9Z)-octadecenoyl, 16:0/18:1(9Z)) = H2O H2O + 1-hexadecanoyl,2-(9Z)-octadecenoyl-sn-glycerol 3-phosphate
- BiGG: 1,2-Diacyl-sn-glycerol (1-hexadecanoyl,2-(9Z)-octadecenoyl, 16:0/18:1(9Z)) + Phosphate = H2O H2O + 1-hexadecanoyl,2-(9Z)-octadecenoyl-sn-glycerol 3-phosphate

Names: Phosphatidate phosphatase (16:0/18:1(9Z)); Phosphatidate phosphatase (16:0/18:1(9Z)), chloroplast

Source identifiers: BiGG PAPA1601819Z, BiGG PAPA1601819Zh
MetaNetX MNXR102352
